EC 3.5.2.18, enamidase (SABIO-RK enzyme)
Other names: 6-oxo-1,4,5,6-tetrahydronicotinate amidohydrolase
Class: Hydrolases > Acting on carbon-nitrogen bonds, other than peptide bonds > In cyclic amides

Reactions measured:
- 2 H2O + 1,4,5,6-Tetrahydro-6-oxonicotinate <-> NH3 + (S)-2-Formylglutarate